Organism: Bacillus subtilis 168
Source: SubtiWiki

Genes in order:
1. mtnK (BSU_13560): 5-methylthioribose kinase
2. mtnA (BSU_13550): 5-methylthioribose-1-phosphate isomerase

Termination: S-box
Sigma factor: sigA

Operon: mtnK to mtnA operon
